SRSF7: innate immunity interactions
Curated in InnateDB. Organism: Homo sapiens.

EEB physically associates with SRSF7 (physical association). anti bait coimmunoprecipitation, epithelial cell, prostate gland, PMID 24457600